# CRHR2
Organism: Homo sapiens
Identifier: Q13324
Protein name: Corticotropin-releasing hormone receptor 2

Regulation collected from pathway and interaction resources:
UCN (Urocortin) activates CRHR2 [CellChatDB, CellPhoneDB, CellTalkDB, Fantom5, Guide2Pharma, HINT, HPMR, HPRD, Ramilowski2015, Wang, connectomeDB2020, iTALK, scConnect; PMID 10816663, 11123370, 11416224, 15450949, 8612563, 9423932, 32004470, 36335102]
CRH (Corticotropin-releasing hormone) activates CRHR2 [CellCall, CellChatDB, CellPhoneDB, CellTalkDB, EMBRACE, Fantom5, Guide2Pharma, HPMR, HPRD, KEGG-MEDICUS, Ramilowski2015, SIGNOR, Wang, connectomeDB2020, iTALK, scConnect; PMID 11123370, 8243338, 8536644, 23504413]
UCN2 (Urocortin-2) activates CRHR2 [CellChatDB, CellPhoneDB, CellTalkDB, EMBRACE, Fantom5, Guide2Pharma, HPMR, HPRD, Ramilowski2015, Wang, connectomeDB2020, iTALK, scConnect; PMID 11226328, 11329063, 11416224, 15450949]
UCN3 (Urocortin-3) activates CRHR2 [CellChatDB, CellPhoneDB, CellTalkDB, Fantom5, Guide2Pharma, HINT, HPMR, HPRD, Ramilowski2015, Wang, connectomeDB2020, iTALK, scConnect; PMID 11329063, 11416224, 15450949]

Intercellular roles and location: cell surface, extracellular, plasma membrane, plasma membrane transmembrane, receptor, secreted, transmembrane
NetPath pathways: Corticotropin-releasing hormone (CRH)